rutin degradation (plants)

Organisms with evidence: Fagopyrum esculentum, Fagopyrum tataricum
Source: PlantCyc 17.0

Reaction steps:
1. rutin + H2O => quercetin-3-O-β-D-glucoside + β-L-rhamnopyranose (EC 3.2.1.40; RXN-13788)
   no enzyme is linked to this step in the database
2. quercetin-3-O-β-D-glucoside + H2O => quercetin + D-glucopyranose (EC 3.2.1.62; RXN-13789)
   enzyme: isoquercitrin-3-O-glucosidase (f3gI) [Fagopyrum tataricum], gene not recorded (protein flavonol-3-O-glycosidase); inhibited by Cu2+. Note: An enzyme expressing flavonol-3-O-glucosidase activity was identified in seeds of Fagopyrum tataricum. The purification procedure resulted in obtaining 2 isoenzymes, i.e. f3gI and f3gII. Although both demonstrated similar physical and catalytic properties they were different enough in molecular weight and kinetic constants to be regarded as different isoenzymes. The flavonol-3-O-glucosidase (f3gI) was able to hydrolyze rutin and quercetin-3-glucoside to yield quercetin. Hence, f3gI expressed both rutin-3-O-diglycosidase and isoquercitrin-3-O-glucosidase activity. The f3g activity was measured by the intensity of quercetin fluorescence after incubation, but specificities about the released sugars were not addressed. Flavonol-3-O-glucosidase activity and the metabolic pattern of rutin metabolism are more or less matching each other during seedling development. However, the activity of the flavonol-3O-glucosidase was mostly found in the testa whereas the highest concentration of rutin was found in the embryo of the seed indicating that f3g is not the controlling factor of rutin content in seeds and might also have different physiological roles in the various buckwheat species during seed development.
   enzyme: isoquercitrin-3-O-glucosidase (f3gII) [Fagopyrum tataricum], gene not recorded (protein flavonol-3-O-glycosidase); inhibited by Cu2+. Note: An enzyme expressing flavonol-3-O-glucosidase activity was identified in seeds of Fagopyrum tataricum. The purification procedure resulted in obtaining 2 isoenzymes, i.e. f3gI and f3gII. Although both demonstrated similar physical and catalytic properties they were different enough in molecular weight and kinetic constants to be regarded as different isoenzymes. The flavonol-3-O-glucosidase (f3gII) was able to hydrolyze rutin and quercetin-3-glucoside to yield quercetin. Hence, f3gII expressed both rutin-3-O-diglycosidase and isoquercitrin-3-O-glucosidase activity. The f3g activity was measured by the intensity of quercetin fluorescence after incubation, but specificities about the released sugars were not addressed. Flavonol-3-O-glucosidase activity and the metabolic pattern of rutin metabolism are more or less matching each other during seedling development. However, the activity of the flavonol-3O-glucosidase was mostly found in the testa whereas the highest concentration of rutin was found in the embryo of the seed indicating that f3g is not the controlling factor of rutin content in seeds and might also have different physiological roles in the various buckwheat species during seed development.
3. rutin + H2O => quercetin + rutinose (EC 3.2.1; RXN-12530)
   enzyme: rutin-3-O-diglycosidase (f3gI) [Fagopyrum tataricum], gene not recorded (protein flavonol-3-O-glycosidase); inhibited by Cu2+. Note: An enzyme expressing flavonol-3-O-glucosidase activity was identified in seeds of Fagopyrum tataricum. The purification procedure resulted in obtaining 2 isoenzymes, i.e. f3gI and f3gII. Although both demonstrated similar physical and catalytic properties they were different enough in molecular weight and kinetic constants to be regarded as different isoenzymes. The flavonol-3-O-glucosidase (f3gI) was able to hydrolyze rutin and quercetin-3-glucoside to yield quercetin. Hence, f3gI expressed both rutin-3-O-diglycosidase and isoquercitrin-3-O-glucosidase activity. The f3g activity was measured by the intensity of quercetin fluorescence after incubation, but specificities about the released sugars were not addressed. Flavonol-3-O-glucosidase activity and the metabolic pattern of rutin metabolism are more or less matching each other during seedling development. However, the activity of the flavonol-3O-glucosidase was mostly found in the testa whereas the highest concentration of rutin was found in the embryo of the seed indicating that f3g is not the controlling factor of rutin content in seeds and might also have different physiological roles in the various buckwheat species during seed development.
   enzyme: rutin hydrolase (RDE II) [Fagopyrum tataricum], gene not recorded; inhibited by copper sulfate. Note: Rutin degrading enzyme (RDE) activities found in seeds of Fagopyrum tataricum have been isolated, partially purified and characterized. The monomeric rutin hydrolase RDE II was able to specifically catalyze the cleavage of rutinose from rutin yielding the flavonol quercetin in the process. The substrate preference is very narrow and among the scope of tested compounds only rutin was accepted whereas RDE II was inactive against other flavonoids such as the flavonol glycoside quercitrin and the flavanone glycosides naringin and hesperidin. RDE II is a glycoprotein with a protein:sugar ratio of 7.7:1. Rutin hydrolase (RDE II) was one out of two RDE's that had been purified from Fagopyrum tataricum. Although very similar in terms of catalytic behavior and physical properties differences encountered during the purification process (mobility on MONO-S), specific activities and different protein:sugar ratios indicate RDE I and RDE II as two separate enzymes that are probably composed by similar proteins but dissimilar sugars.
   enzyme: rutin-3-O-β-heterodisaccharide glucosidase (FHG I) [Fagopyrum esculentum], gene not recorded (protein flavonol 3-O-β-heterodisaccharide glucosidase); evidence: PMID 12943757, 19452439. Note: A flavonol 3-O-β-heterosaccharide glucosidase catalyzing the cleavage of rutin into quercetin and the heterodisaccharide rutinose was isolated and purified to homogeneity from dried leaves of Fagopyrum esculentum. Two isoenzymes could be identified, i.e. FHG I and FHG II. The rutin-3-O-β-heterodisaccharide glucosidase (FHG I) was further characterized to determine its catalytic properties and physiological role in rutin metabolism. The substrate specificity of FHG I shows a clear preference for flavonol diglycosides, especially rutinoside like rutin and kaempferol-3-O-rutinoside and sophoroside, i.e. kaempferol-3-O-sophoroside-7-O-glucoside but did not accept quercetin-3-O-sophoroside. In addition FHG I also hydrolyzed flavonol monoglucoside such as kaempferol-3-glucoside but not quercetin-3-glucoside. The fact that FHG I accepts kaempferol monoglucoside and diglucoside but not the quercetin analogs indicates the importance of the substitution pattern (i.e. C-3') of the flavonol B-ring. The rutin-3-O-β-heterodisaccharide glucosidase (FHG I) is a monomeric glycoprotein which belongs to the family 1 of glycoside hydrolases. FHG I has a sugar content of 23%, shows high sequence homology with prunasin hydrolase but is unable to catalyze the cleavage of any cyanogenic compounds. In order to scale up the production of the aglycone quercetin and the disaccharide rutinose from rutin FHG I was purified and immobilized on porous glass which increased the stability of the enzyme considerably.
   enzyme: rutin-3-O-β-heterodisaccharide glucosidase (FHG II) [Fagopyrum esculentum], gene not recorded (protein flavonol 3-O-β-heterodisaccharide glucosidase); evidence: PMID 12943757. Note: A flavonol 3-O-β-heterosaccharide glucosidase catalyzing the cleavage of rutin into |quercetin and the heterodisaccharide rutinose was isolated and purified to homogeneity from dried leaves of Fagopyrum esculentum. Two isoenzymes could be identified, i.e. FHG I and FHG II which both catalyzed this reaction. FHG II belongs to the family 1 of glycoside hydrolases. The flavonol 3-O-β-heterosaccharide glucosidase FHG II was identified by using FHG I specific antibodies but was not further characterized beyond the basic physical and catalytic properties.
   enzyme: rutin hydrolase (RDE I) [Fagopyrum tataricum], gene not recorded; inhibited by copper sulfate. Note: Rutin degrading enzyme (RDE) activities found in seeds of Fagopyrum tataricum have been isolated, partially purified and characterized. The monomeric rutin hydrolase RDE I was able to specifically catalyze the cleavage of rutinose from rutin yielding the flavonol quercetin in the process. The substrate preference is very narrow and among the scope of tested compounds only rutin was accepted whereas RDE I was inactive against other flavonoids such as the flavonol glycoside quercitrin and the flavanone glycosides naringin and hesperidin. RDE I is a glycoprotein with a protein:sugar ratio of 6:1. Rutin hydrolase (RDE I) was one out of two RDE's that had been purified from Fagopyrum tataricum. Although very similar in terms of catalytic behavior and physical properties differences encountered during the purification process (mobility on MONO-S), specific activities and different protein:sugar ratios indicate RDE I and RDE II as two separate enzymes that are probably composed by similar proteins but dissimilar sugars.
   enzyme: rutin-3-O-diglycosidase (f3gII) [Fagopyrum tataricum], gene not recorded (protein flavonol-3-O-glycosidase); inhibited by Cu2+. Note: An enzyme expressing flavonol-3-O-glucosidase activity was identified in seeds of Fagopyrum tataricum. The purification procedure resulted in obtaining 2 isoenzymes, i.e. f3gI and f3gII. Although both demonstrated similar physical and catalytic properties they were different enough in molecular weight and kinetic constants to be regarded as different isoenzymes. The flavonol-3-O-glucosidase (f3gII) was able to hydrolyze rutin and quercetin-3-glucoside to yield quercetin. Hence, f3gII expressed both rutin-3-O-diglycosidase and isoquercitrin-3-O-glucosidase activity. The f3g activity was measured by the intensity of quercetin fluorescence after incubation, but specificities about the released sugars were not addressed. Flavonol-3-O-glucosidase activity and the metabolic pattern of rutin metabolism are more or less matching each other during seedling development. However, the activity of the flavonol-3O-glucosidase was mostly found in the testa whereas the highest concentration of rutin was found in the embryo of the seed indicating that f3g is not the controlling factor of rutin content in seeds and might also have different physiological roles in the various buckwheat species during seed development.

Identifier: PWY-7134
Pathway class: Flavonoid Degradation
Linked pathways: rutin -> rutin biosynthesis
Expected taxonomic range: Magnoliopsida
References: PMID 20201551, 11849980, 12943757

Summary:
Rutin is one of the flavonols especially appreciated for its high nutritional value. However, rutin is rarely found in food plants for humans. Buckwheat (Fagopyrum) species represent the only crops which contain sufficient amounts of rutin to impart the beneficial effects of this flavonol in the human diet. But even between the main buckwheat species exist significant differences in rutin content with Fagopyrum esculentum accumulating 10 to 100 times less rutin than Fagopyrum tartaricum. Considerable research has been undertaken to preserve and improve the yield of rutin and its degradation product quercetin in food [PMID 20201551] to maintain the antioxidative properties of these flavonols which constitute valuable agents in the fight against cardiovascular disease and arteriosclerosis. In plants, rutin is proposed to function as UV screen [PMID 11849980] and to participate in the chemical defense of plants to pathogens and herbivores. The distribution of rutin in seeds and leaves of buckwheat and rutin degrading enzymes has shown no direct physiological relationship. Rutin has been found mostly in the embryo (developing cotyledons) of seeds and the upper epidermis of leaves whereas the rutin degrading enzymes are located in the testa of the seeds and the lower epidermis of leaves. The content of rutin does not change significantly during the development of the seed and only effects rutin concentration after crushing the seeds indicating that the endogenous content of rutin is not directly controlled by the degrading enzymes in buckwheat. In addition, differences in the distribution of rutin, quercetin and corresponding degrading enzyme activities in common buckwheat (Fagopyrum esculentum) and tartary buckwheat (Fagopyrum tartaricum) may point to specific physiological roles in those species. The degrading enzymes of rutin in buckwheat have been reported under different names, i.e. rhamnodiastase-like enzyme, rutin degrading enzymes (RDE), flavonol-3-glucosidase (f3g) and flavonol 3-O-β-heterodisaccharide glycosidase (FHG) [PMID 12943757]. All the reports agree in terms of each reporting two isoenzymes accountable for the hydrolysis of rutin yielding the aglycone quercetin and the diglycoside rutinose but only also referred to quercetin-3-glucoside as a substrate for the flavonol-3-glucosidase (f3g). In general, all the rutin degrading enzymes exhibit a narrow and specific substrate affinity towards rutin and other flavonol-rutinoside whereas monoglycosides and diglycosidic flavonoids with different sugar composition and/or varying substitution pattern of the flavonol B-ring are much less accepted [PMID 12943757].
